Curated chemical-gene interactions, Comparative Toxicogenomics Database
Organism: Homo sapiens

Interactions in context:
- the compound inhibits the reaction [TNF protein results in increased activity of and affects the secretion of CXCL8 protein] (PMID 27473819)
- the compound inhibits the reaction [TNF protein affects the localization of and results in increased activity of RELA protein] (PMID 27473819)

Compound: casuarictin (MeSH C073064)
